CCKBR (cholecystokinin B receptor)
Signalling relations curated in SPIKE. Organism: Homo sapiens.

- Member of: Rhodopsin-beta (family)
- Interacts with: PTPN11 (IP) [PMID 16963136]; PPP1R9B [PMID 17464283]; FYN [PMID 17474147]; NCK1 [PMID 17474147]; ABL1 [PMID 17474147]